MNXR146617: tyrosine--tRNA ligase

Reaction: diphosphate (MNXM11) + AMP (MNXM728294) + L-Tyrosyl-tRNA(Tyr) (MNXM741215) = ATP (MNXM3) + L-tyrosine (MNXM76) + a tRNATyr (MNXM90668)
Not balanced or not checked.
Compounds:
- diphosphate (MNXM11; chebi:33019), HO7P2, charge -3, SMILES [H]OP(=O)([O-])OP(=O)([O-])[O-]
- AMP (MNXM728294; chebi:456215), C10H12N5O7P, charge -2, SMILES NC1=NC=NC2=C1N=CN2[C@@H]1O[C@H](COP(=O)([O-])[O-])[C@@H](O)[C@H]1O
- L-Tyrosyl-tRNA(Tyr) (MNXM741215; sabiorkM:3851), C29H38N6O18P2*2, charge 0, SMILES [*]C1OC(CO)C(OP(=O)(O)OCC2OC([*])C(O)C2OP(=O)(O)OCC2OC(N3C=NC4=C(N)N=CN=C43)C(OC(=O)C(N)CC3=CC=C(O)C=C3)C2O)C1O
- ATP (MNXM3; chebi:30616), C10H12N5O13P3, charge -4, SMILES NC1=NC=NC2=C1N=CN2[C@@H]1O[C@H](COP(=O)([O-])OP(=O)([O-])OP(=O)([O-])[O-])[C@@H](O)[C@H]1O
- L-tyrosine (MNXM76; chebi:58315), C9H11NO3, charge 0, SMILES [NH3+][C@@H](CC1=CC=C(O)C=C1)C(=O)[O-]
- a tRNATyr (MNXM90668; metacycM:TYR-tRNAs), C28H34N11O21P3*, charge -3, SMILES [*]OP(=O)([O-])OC[C@H]1O[C@@H](N2C=CC(N)=NC2=O)[C@H](O)[C@@H]1OP(=O)([O-])OC[C@H]1O[C@@H](N2C=CC(N)=NC2=O)[C@H](O)[C@@H]1OP(=O)([O-])OC[C@H]1O[C@@H](N2C=NC3=C(N)N=CN=C32)[C@H](O)[C@@H]1O
EC numbers: 6.1.1.1 (tyrosine--tRNA ligase)

The same reaction in each source database:
- SABIO-RK 354: ATP + L-Tyrosine + tRNA(Tyr) = Diphosphate + AMP + L-Tyrosyl-tRNA(Tyr)
